Class: enzyme

Ligands:
- GNE-3511 (inhibitor, inhibition, selective; pKi 9.3; human; PMID 25341110)

Target: mitogen-activated protein kinase kinase kinase 13
Family: LZK subfamily
Genes: human MAP3K13; mouse Map3k13; rat Map3k13